rab33ba (ZFIN:ZDB-GENE-050809-122)
GO-CAM causal activity model. Organism: Danio rerio.

Annotated activities:
- rab33ba acts causally upstream of or within central nervous system projection neuron axonogenesis [genetic interaction: PMID 30755680]
- rab33ba acts causally upstream of or within commissural neuron axon guidance [genetic interaction: PMID 30755680]